Enzyme: 8-epi-inunolide synthase
EC 1.14.14.170
Class: Oxidoreductases > Acting on paired donors, with incorporation or reduction of molecular oxygen > With reduced flavin or flavoprotein as one donor, and incorporation of one atom of oxygen into the other donor
Systematic name: germacra-1(10),4,11(13)-trien-12-oate,[reduced NADPH---hemoprotein reductase]:oxygen oxidoreductase (8alpha-hydroxylating)
Also called: CYP71BL1

[Reaction]
  germacra-1(10),4,11(13)-trien-12-oate + [reduced NADPH---hemoprotein reductase] + O2 = 8-epi-inunolide + [oxidized NADPH---hemoprotein reductase] + 2 H2O (overall reaction)
  (1a) germacra-1(10),4,11(13)-trien-12-oate + [reduced NADPH---hemoprotein reductase] + O2 = 8alpha-hydroxygermacra-1(10),4,11(13)-trien-12-oate + [oxidized NADPH---hemoprotein reductase] + H2O
  (1b) 8alpha-hydroxygermacra-1(10),4,11(13)-trien-12-oate = 8-epi-inunolide + H2O (spontaneous)

[Reactions in KEGG]
  Germacrene A acid + [Reduced NADPH---hemoprotein reductase] + Oxygen <=> 8-epi-Inunolide + [Oxidized NADPH---hemoprotein reductase] + 2 H2O (R12275)
  Germacrene A acid + [Reduced NADPH---hemoprotein reductase] + Oxygen <=> 8alpha-Hydroxygermacra-1(10),4,11(13)-trien-12-oate + [Oxidized NADPH---hemoprotein reductase] + H2O (R12273)
  8alpha-Hydroxygermacra-1(10),4,11(13)-trien-12-oate <=> 8-epi-Inunolide + H2O (R12274)

[Substrates]
  germacra-1(10),4,11(13)-trien-12-oate; [reduced NADPH---hemoprotein reductase]; O2; 8alpha-hydroxygermacra-1(10),4,11(13)-trien-12-oate

[Products]
  8-epi-inunolide; [oxidized NADPH---hemoprotein reductase]; H2O; 8alpha-hydroxygermacra-1(10),4,11(13)-trien-12-oate

[Comment]
  A cytochrome P-450 (heme-thiolate) protein from the plant Inula hupehensis. The enzyme also produces 8beta-hydroxygermacra-1(10),4,11(13)-triene-12-oate (EC 1.14.14.168, germacrene A acid 8beta-hydroxylase).

[Orthologs]
  germacrene A acid 8beta-hydroxylase / 8-epi-inunolide synthase (CYP71BL6, K23177)

[History]
  EC 1.14.14.170 created 2018

[References]
  Gou J et al. Discovery of a non-stereoselective cytochrome P450 catalyzing either 8alpha- or 8beta-hydroxylation of germacrene A acid from the Chinese medicinal plant, Inula  hupehensis. Plant J 93:92-106 (2018) PMID:29086444
